Reactions and enzymes of one metabolic pathway
-  (EC 2.4.1): (3S,3'S)-astaxanthin + GDP-alpha-D-rhamnose = astaxanthin dirhamnoside + GDP + H+
   note: natural substrates
   ids: MetaCyc RXN-16244
Gene names in square brackets are Swiss-Prot proteins with that EC number.

Pathway: astaxanthin dirhamnoside biosynthesis (MetaCyc pathway; reactions matched in BKMS-react)